D-xylobiono-1,5-lactone + H2O = D-xylobionate + H(+)
Rhea reaction RHEA:59644

Left side:
- D-xylobiono-1,5-lactone: CHEBI:143156; formula C10H16O9, charge 0; SMILES O=C1OC[C@@H](O[C@@H]2OC[C@@H](O)[C@H](O)[C@H]2O)[C@H](O)[C@H]1O
- H2O [water]: CHEBI:15377; formula H2O, charge 0; SMILES O
Right side:
- D-xylobionate: CHEBI:143166; formula C10H17O10, charge -1; SMILES O=C([O-])[C@H](O)[C@@H](O)[C@@H](CO)O[C@@H]1OC[C@@H](O)[C@H](O)[C@H]1O
- H(+) [hydron]: CHEBI:15378; formula H, charge 1; SMILES [H+]
Reaction SMILES (left to right): O=C1OC[C@@H](O[C@@H]2OC[C@@H](O)[C@H](O)[C@H]2O)[C@H](O)[C@H]1O.[H]O[H]>>O=C([O-])[C@H](O)[C@@H](O)[C@@H](CO)O[C@@H]1OC[C@@H](O)[C@H](O)[C@H]1O.[H+]
Status: approved, chemically balanced.
Comment: This reaction can occur spontaneously.

Literature: PMID:27629413
